Type: synthetic organic

Targets:
1. protein kinase AMP-activated non-catalytic subunit beta 1 [PRKAB1] (activator, activation; pKi 5.4; human; PMID 26091167)
2. protein kinase AMP-activated non-catalytic subunit beta 2 [PRKAB2] (allosteric modulator, negative; pKi 4.6; human; PMID 26091167)

Ligand: MT47-100